KCNC4: pathway-derived functional interactions
Reactome functional interaction network. Organism: Homo sapiens.

- KCNC4 is functionally linked, without direction, to [same complex] KCNAB1, KCNAB2, KCNAB3.